nonylphenol
Danio rerio, Comparative Toxicogenomics Database, MeSH C025256

Nonylphenol results in increased expression of mRNA:
- cxcl18b, ifng1, il10, il1b, irak4, keap1a, myd88, nfe2l2a, nos2a, sarm1, tlr3, TNF (PMID 23606268)
- esr2a, esr2b, fasn, nos2a, nox4, prkaa1, sirt1, srebf1 (PMID 34843692)
- cyp19a1b (PMID 15210295)
- tnfa (PMID 20153439)
- vtg1 (PMID 30677730)

Nonylphenol results in increased expression of protein:
- baxa, esr1, il1b, il6, nos2a, nox4, parp1, tlr4ba, tnfb (PMID 34843692)

Nonylphenol results in decreased expression of mRNA:
- esr1, gsta.1, ppargc1a, sod1, tnfa (PMID 34843692)
- mt2 (PMID 18214934)
- traf6 (PMID 23606268)
- vtg1 (PMID 17366571)

Nonylphenol results in increased cleavage of protein:
- casp3a, casp8, casp9 (PMID 34843692)

Nonylphenol affects the expression of mRNA:
- cat, gpx1a, sod2 (PMID 34843692)

Nonylphenol results in decreased expression of protein:
- bcl2l13, esr2a (PMID 34843692)

Nonylphenol results in decreased activity of protein:
- cat, gsr (PMID 21805498)

Nonylphenol results in increased activity of protein:
- esr1 (PMID 24689804)
- nos2a (PMID 23606268)

Nonylphenol results in increased phosphorylation of protein:
- mapk14a, rela (PMID 34843692)

Nonylphenol affects the activity of protein:
- cat (PMID 34843692)

Nonylphenol binds to protein:
- esr1 (PMID 22941308)

Interactions in context:
- nonylphenol inhibits the reaction [[6-fluorotestosterone co-treated with Norgestrel] binds to and results in increased activity of AR protein] (PMID 33049310)
- [bisphenol A co-treated with nonylphenol] results in decreased activity of CAT protein (PMID 21805498)
- [nonylphenol co-treated with bisphenol A] results in increased expression of CXCL18B mRNA (PMID 23606268)
- nonylphenol binds to and results in increased activity of ESR1 protein (PMID 33049310)
- nonylphenol binds to and results in increased activity of ESR2B protein (PMID 33049310)
- [bisphenol A co-treated with nonylphenol] results in decreased activity of GSR protein (PMID 21805498)
- [nonylphenol co-treated with bisphenol A] results in increased expression of IFNG mRNA (PMID 23606268)
- [nonylphenol co-treated with bisphenol A] results in increased expression of IL10 mRNA (PMID 23606268)
- [nonylphenol co-treated with bisphenol A] results in increased expression of IL1B mRNA (PMID 23606268)
- [nonylphenol co-treated with bisphenol A] results in increased expression of IRAK4 mRNA (PMID 23606268)
- [nonylphenol co-treated with bisphenol A] results in increased expression of KEAP1 mRNA (PMID 23606268)
- [nonylphenol co-treated with bisphenol A] results in increased expression of MYD88 mRNA (PMID 23606268)
- [nonylphenol co-treated with bisphenol A] results in increased expression of NFE2L2A mRNA (PMID 23606268)
- [nonylphenol co-treated with bisphenol A] results in increased activity of NOS2 protein (PMID 23606268)
- [[nonylphenol co-treated with bisphenol A] results in increased activity of NOS2 protein] which results in increased abundance of Nitric Oxide (PMID 23606268)
- [nonylphenol co-treated with bisphenol A] results in increased expression of NOS2 mRNA (PMID 23606268)
- [nonylphenol results in increased activity of NOS2 protein] which results in increased abundance of Nitric Oxide (PMID 23606268)
- [nonylphenol co-treated with bisphenol A] results in increased expression of SARM1 mRNA (PMID 23606268)
- SLCO1D1 protein binds to and results in increased transport of nonylphenol (PMID 25088042)
- [nonylphenol co-treated with bisphenol A] results in increased expression of TLR3 mRNA (PMID 23606268)
- [nonylphenol co-treated with bisphenol A] results in increased expression of TNF mRNA (PMID 23606268)
- [nonylphenol co-treated with bisphenol A] results in decreased expression of TRAF6 mRNA (PMID 23606268)
- [bisphenol A co-treated with nonylphenol] results in increased expression of VTG1 mRNA (PMID 30677730)
- [Estradiol co-treated with nonylphenol] results in increased expression of VTG1 mRNA (PMID 30677730)

Effects on cell and tissue processes:
- [bisphenol A co-treated with nonylphenol] results in decreased alkaline phosphatase activity, in Embryonic Structures (PMID 21805498)
- nonylphenol results in decreased alkaline phosphatase activity, in Embryonic Structures (PMID 21805498)
- nonylphenol results in increased cellular response to DNA damage stimulus, in Liver (PMID 34843692)
- [bisphenol A co-treated with Diethylhexyl Phthalate co-treated with nonylphenol co-treated with fucosterol] affects embryonic body morphogenesis, in Body Regions (PMID 27107150)
- nonylphenol affects embryonic body morphogenesis, in Body Regions (PMID 27107150)
- [bisphenol A co-treated with nonylphenol] results in decreased glutathione biosynthetic process, in Embryonic Structures (PMID 21805498)
- nonylphenol results in decreased glutathione biosynthetic process, in Embryonic Structures (PMID 21805498)
- nonylphenol affects glutathione metabolic process, in Liver (PMID 34843692)
- [nonylphenol affects glutathione metabolic process] which results in decreased abundance of Glutathione, in Liver (PMID 34843692)
- [bisphenol A co-treated with nonylphenol] results in decreased glutathione peroxidase activity, in Embryonic Structures (PMID 21805498)
- nonylphenol results in decreased glutathione peroxidase activity, in Embryonic Structures (PMID 21805498)
- [bisphenol A co-treated with nonylphenol] results in decreased glutathione transferase activity, in Embryonic Structures (PMID 21805498)
- nonylphenol affects glutathione transferase activity, in Liver (PMID 34843692)
- nonylphenol results in decreased glutathione transferase activity, in Embryonic Structures (PMID 21805498)
- nonylphenol results in increased growth involved in heart morphogenesis, in Heart (PMID 27107150)
- [bisphenol A co-treated with Diethylhexyl Phthalate co-treated with nonylphenol co-treated with fucosterol] affects head morphogenesis, in Head (PMID 27107150)
- nonylphenol affects hydrogen peroxide metabolic process, in Liver (PMID 34843692)
- [nonylphenol affects hydrogen peroxide metabolic process] which results in increased abundance of Hydrogen Peroxide, in Liver (PMID 34843692)
- nonylphenol results in increased leukocyte migration involved in inflammatory response, in Liver (PMID 34843692)
- nonylphenol affects lipid catabolic process, in Liver (PMID 34843692)
- [nonylphenol affects lipid catabolic process] which results in increased abundance of Malondialdehyde, in Liver (PMID 34843692)
- nonylphenol affects locomotory behavior (PMID 29078070)
- nonylphenol results in increased necrotic cell death, in Liver (PMID 34843692)
- 4-(6-bromo-1,3-benzodioxol-5-yl)-3a,4,5,9b-3H-cyclopenta(c)quinoline inhibits the reaction [nonylphenol results in decreased oocyte maturation], in Oocytes (PMID 26490843)
- nonylphenol results in decreased oocyte maturation, in Oocytes (PMID 26490843)
- RTKI cpd inhibits the reaction [nonylphenol results in decreased oocyte maturation], in Oocytes (PMID 26490843)
- nonylphenol results in decreased positive regulation of developmental growth, in Tail (PMID 27107150)
- nonylphenol results in decreased positive regulation of developmental growth, in Torso (PMID 27107150)
- nonylphenol affects reactive oxygen species metabolic process, in Liver (PMID 34843692)
- [nonylphenol affects reactive oxygen species metabolic process] which results in increased abundance of Hydrogen Peroxide, in Liver (PMID 34843692)
- [nonylphenol affects reactive oxygen species metabolic process] which results in increased abundance of Reactive Oxygen Species, in Liver (PMID 34843692)
- [nonylphenol affects reactive oxygen species metabolic process] which results in increased abundance of Superoxides, in Liver (PMID 34843692)
- nonylphenol affects superoxide anion generation, in Liver (PMID 34843692)
- [nonylphenol affects superoxide anion generation] which results in increased abundance of Superoxides, in Liver (PMID 34843692)
- [bisphenol A co-treated with nonylphenol] results in decreased superoxide dismutase activity, in Embryonic Structures (PMID 21805498)
- nonylphenol results in decreased superoxide dismutase activity, in Embryonic Structures (PMID 21805498)
